Reaction: tryptamine,NADPH---hemoprotein reductase:oxygen oxidoreductase (5-hydroxylating)
KEGG reaction R12659

## Equation
Tryptamine + [Reduced NADPH---hemoprotein reductase] + Oxygen <=> Serotonin + [Oxidized NADPH---hemoprotein reductase] + H2O

## Compounds
* H2O (C00001, H2O)
* Oxygen (C00007, O2)
* Tryptamine (C00398, C10H12N2)
* Serotonin (C00780, C10H12N2O)
* [Reduced NADPH---hemoprotein reductase] (C03024)
* [Oxidized NADPH---hemoprotein reductase] (C03161)

## Substrate-product pairs
* Tryptamine / Serotonin (RC00490)

## Pathways
* Tryptophan metabolism (map00380)
* Metabolic pathways (map01100)
* Biosynthesis of secondary metabolites (map01110)

## Modules
* Melatonin biosynthesis, plants, tryptophan => serotonin => melatonin (M00936)

## Enzymes
* tryptamine 5-hydroxylase (EC 1.14.14.186)
* (EC 1.14.-.-)

## Orthologs
* tryptamine 5-hydroxylase (CYP71P1, K24541)

## Comment
* tryptamine 5-hydroxylase
